Compound: Hepoxilin B3
KEGG compound C14810
Also called: (5Z,8Z,14Z)-(11S,12S)-11,12-Epoxy-10-hydroxyeicosa-5,8,14-trienoic acid; (5Z,8Z,14Z)-(11S,12S)-11,12-Epoxy-10-hydroxyicosa-5,8,14-trienoic acid

Properties:
  Formula: C20H32O4
  Exact mass: 336.2301
  Mol weight: 336.46

Reactions:
  Hepoxilin B3 + H2O <=> Trioxilin B3 (R07037, EC 3.3.2.-)
  12(S)-HPETE <=> Hepoxilin B3 (R07040, EC 5.4.4.7, 5.4.4.-)

Pathways:
  Arachidonic acid metabolism (map00590)
  Metabolic pathways (map01100)

Classification:
  Lipids > FA  Fatty acyls > FA03 Eicosanoids > FA0309 Hepoxilins

Cross-references:
  PubChem: 17395808
  ChEBI: 34784
  LIPIDMAPS: LMFA03090003
  J-GLOBAL: J343.414A
